KRN 7000
Homo sapiens, Comparative Toxicogenomics Database, MeSH C103873

KRN 7000 results in increased expression of protein:
- CXCL10, IL12B (PMID 15867097)
